Viridiplantae: enzymatic reactions outside pathways, EC 2.3 (part 1 of 3)

Source: PlantCyc

Reactions (part 1 of 3):
- 4-coumaroylacetyl-CoA + feruloyl-CoA + H2O => demethoxycurcumin + coenzyme A + CO2 (EC 2.3.1.217; RXN-11224)
   enzyme: demethoxycurcumin synthase [Curcuma longa], encoded by CURS2; evidence: PMID 19622354, 12636085. Note: The CURS2 curcumin synthase enzyme was identified while searching for type III polyketide synthases and its substrate specificity was determined through in vitro experiments.The enzyme appears to prefer feruloyl-CoA as a starter substrate, though it can also act with p-coumaroyl-CoA. The expected biological diketide substrates of CURS2 could not be readily used in an assay so its kinetic parameters were measured using the artificial substrate cinnamoyl-diketide-NAC. Using feruloyl-CoA, the kcat and Km values were 0.41 +/- 0.11 min^-1 and 4.3 +/- 1.0 μM. For p-coumaroyl-CoA with the same artificial substrate, the kcat and Km values were 0.94 +/- 0.05 min^-1 and 89 +/- 4 μM. This enzymatic profile matches that of CURS1 quite closely, but differs from CURS3 [PMID 19258320, 19622354]. The temperature optimum for this enzyme is ~45 degrees and its pH optimum is near 8. Additional experiments performed in vitro using both CURS2 and the upstream enzyme DCS together indicate that these enzymes most likely work together to make curcumin. Bisdemethoxycurcumin can also be detected in this experimental system. The CURS2 transcript is expressed both in the leaves and rhizomes of Curcuma longa though the levels are higher in the rhizome which is consistent with the elevated levels of curcurminoids detected there. This matches the expression pattern of CURS1, but differs from the expression pattern of CURS3 [PMID 19258320, 19622354]. Type III polyketide synthases are generally homodimers of ketosynthase, but the dimerization of CURS2 has not been directly investigated to date. CURS2 has the canonical Cys-Asn-His catalytic triad found in other members of this enzyme family.
   enzyme: demethoxycurcumin synthase [Curcuma longa], encoded by CURS3; evidence: PMID 19622354, 12636085. Note: The CURS3 curcumin synthase enzyme was identified while searching for type III polyketide synthases and its substrate specificity was determined through in vitro experiments. Unlike two related enzymes, CURS1 and CURS2, that show a preference for feruloyl-CoA as a starter substrate, CURS3 seems to act equally well with feruloyl-CoA and p-coumaroyl-CoA. The expected biological diketide substrates of CURS3 could not be readily used in an assay so its kinetic parameters were measured using the artificial substrate cinnamoyl-diketide-NAC. Using feruloyl-CoA, the kcat and Km values were 0.19 +/- 0.03 min^-1 and 2.2 +/- 1.1 μM. For p-coumaroyl-CoA with the same artificial substrate, the kcat and Km values were 0.36 +/- 0.03 min^-1 and 3.4 +/- 0.1 μM. This enzymatic profile matches that of CURS3 quite closely, but differs from CURS1 and CURS2 [PMID 19258320, 19622354]. The temperature optimum for this enzyme is ~45 degrees and its pH optimum is near 8. Additional experiments performed in vitro using both CURS3 and the upstream enzyme DCS together indicate that these enzymes most likely work together to make curcumin. Bisdemethoxycurcumin can also be detected in this experimental system. The CURS3 transcript is expressed both in the leaves and rhizomes of Curcuma longa. Although the levels of curcuminoids and CURS1 and CURS2 transcript are higher in the rhizome, the level of CURS3 transcript seems quite similar in the two organs. Type III polyketide synthases are generally homodimers of ketosynthase, but the dimerization of CURS3 has not been directly investigated to date. CURS3 has the canonical Cys-Asn-His catalytic triad found in other members of this enzyme family.
   enzyme: demethoxycurcumin synthase [Curcuma longa], encoded by CURS1; evidence: PMID 19258320, 17932040, 12636085. Note: The CURS1 curcumin synthase enzyme was identified while searching for type III polyketide synthases and its substrate specificity was determined through in vitro experiments.The enzyme appears to prefer feruloyl-CoA as a starter substrate, though it can also act with p-coumaroyl-CoA. It also has much greater activity when incubated with an artifical deketide-CoA substrate than when it is incubated with starter substrates alone. This contrasts with the behavior of a similar type III polyketide synthase identified in rice. Enzymatic assays performed using p-coumaroyl-CoA or feruloyl-CoA indicated that CURS1 behavior can be plotted according to the Michaelis-Menten model. The expected biological diketide substrates of CURS could not be readily used in an assay so its kinetic parameters were measured using the artificial substrate cinnamoyl-diketide-NAC. Using feruloyl-CoA, the kcat and Km values were 1.1 +/- 0.4 min^-1 and 18.5 +/- 5 μM. For p-coumaroyl-CoA with the same artificial substrate, the kcat and Km values were 0.85+/- 0.04 min^-1 and 189 +/- 6 μM. Kinetic parameters could not be measured for cinnamoyl-CoA because of the low level of enzymatic activity for this starter. Additional experiments performed in vitro using both CURS1 and the upstream enzyme DCS together indicate that these enzymes can work together to create curcumin at a rate of 1300 nmol/liter/hour. Small amounts of demethoxycurcumin and bisdemethoxycurcumin can also be detected in this experimental system. The CURS1 transcript is expressed both in the leaves and rhizomes of Curcuma longa though the levels are higher in the rhizome which is consistent with the elevated levels of curcurminoids detected there. Type III polyketide synthases are generally homodimers of ketosynthase, but the dimerization of CURS1 has not been directly investigated to date. CURS1 has the canonical Cys-Asn-His catalytic triad found in other members of this enzyme family.
- 2,4-di(2-methyl)butanoyl-3-(5-methyl)hexanoyl-sucrose + (2S)-2-methylbutanoyl-CoA => 2,4,6-tri(2-methyl)butanoyl-3-(5-methyl)hexanoyl-sucrose + coenzyme A (EC 2.3.1; RXN18C3-112)
   enzyme: sucrose-2-(2-methyl)butyryl-4-(2-methyl)butyryl-3-(5-methyl)hexanoyl-6-(2-methyl)butyryltransferase [Petunia axillaris], encoded by ASAT4; evidence: PMID 28701351. Note: Using the four acylsugar acyltransferases (ASATs) characterized in Solanum lycopersicum as probe BLASTed against a de novo trichome enriched transcriptome assembly of Petunia axillaris, identified candidate genes for BAHD acyltransferases, which were highly expressed in Petunia trichomes. All four identified unigenes, i.e. Pax39119, Pax36474, Pax31629 and Pax21699 were separately silenced via virus-induced gene silencing (VIGS). The impact of the gene silencing on the quality and quantity of acylsucroses in Petunia axillaris was then determined through metabolic profiling. Silencing Pax21699 resulted in the reduction of acylsugar production of about 60%. In addition, the obtained acylsucrose metabolites of the mutants all lacked a single C5 acyl group indicating the involvement of the Pax21699 encoded protein in the attachment of the C5-acyl group to the pyranose ring of the sucrose backbone. The molecular function of Pax21699 was demonstrated in biochemical assays, in which the substrate specificity was determined. Only the Pax21699 encoded protein acylated triacylsucroses forming the respective tetraacylsucroses. This was demonstrated in biochemical assays containing triacylsucroses generated by the sequential action of ASAT1, ASAT2 and ASAT3. Pax21699, renamed accordingly to ASAT4, accepted two acyl-CoA donors, which were used to further decorate the three triacylsucrose intermediates formed in the sequential reactions of ASAT1-ASAT3. It was shown that the ASAT4 encoded protein acylated the 6-position of pyranose. ASAT4 of Petunia utilized both isobutanoyl-CoA and 2-methylbutanoyl-CoA, and formed either sucrose-2-(2-methyl)butyryl-4-(2-methyl)butyryl-3-(4-methyl)pentanoyl-6-isobutyrate, sucrose-2-(2-methyl)butyryl-4-(2-methyl)butyryl-3-(4-methyl)hexanoyl-6-isobutyrate and sucrose-2-(2-methyl)butyryl-4-(2-methyl)butyryl-3-(6-methyl)heptanoyl-6-isobutyrate when using the former or sucrose-2-(2-methyl)butyryl-4-(2-methyl)butyryl-3-(4-methyl)pentanoyl-6-(2-methyl)butyrate, sucrose-2-(2-methyl)butyryl-4-(2-methyl)butyryl-3-(5-methyl)hexanoyl-6-(2-methyl)butyrate and sucrose-2-(2-methyl)butyryl-4-(2-methyl)butyryl-3-(6-methyl)heptanoyl-6-(2-methyl)butyrate when fed with the latter. The in vitro generated tetraacylsucrose metabolites correspond with acylation patterns of major acylsugars isolated and characterized from various Petunia species.
- oleoyl-CoA + sn-glycerol 3-phosphate <=> 1-oleoyl-sn-glycerol 3-phosphate + coenzyme A (EC 2.3.1.15; RXNQT-4385)
   enzyme: glycerol-3-phosphate O-oleoyltransferase [Arabidopsis thaliana], encoded by GPAT1 (AT1G06520); located in mitochondrion, endoplasmic reticulum membrane; evidence: PMID 12897259, 15806101. Note: GPAT1 encodes a membrane-associated mitochondrial localized protein with glycerol-3-phosphate acyltransferase activity, based on genetic complementation of a yeast mutant. The transcript is expressed in flower buds, siliques, leaves, and roots based on Northern blots and it has been associated with several tissues via microarray expression analysis, as well. Homozygous mutant gpat1 plants are male sterile due to aberrant tapetal degradation and pollen development. These mutants also have abnormal glycerolipid levels. Substrate specificity assays in yeast extracts demonstrated that GPAT1 seems to be quite specific for sn-glycerol 3-phosphate (G-3-P) because the levels of G-3-P acylation do not show any reduction when dihydroxyacetone phosphate, lysophosphatidic acid, or sterols are added to the reaction mixture. In contrast the enzyme appears to accept several different saturated and unsaturated acyl:CoA donors. In the absence of 5 mM EDTA in the reaction mixture, the highest levels of sn-glycerol 3-phosphate acylation occured in the presence of C16:1-CoA and C18:1-CoA. However, in the presence of 5 mM EDTA, the acyl-donor preference shifted and C18:0-CoA was the best substrate.
- arachidoyl-CoA + dodecan-1-ol <=> dodecyl icosanoate + coenzyme A (EC 2.3.1.75; RXN-9356)
   enzyme: wax synthase/diacylglycerol acyltransferase [Petunia x hybrida], encoded by WS1. Note: A cDNA clone was isolated from the stigma EST library of Petunia. The cDNA was recombinantly expressed in yeast and the protein was shown to be a bifunctional enzyme having both wax ester synthase as well as DGAT activity. It was also shown that this enzyme is membrane bound alcohol acyltransferase.
- palmitoleoyl-CoA + sn-glycerol 3-phosphate <=> 1-palmitoleylglycerol 3-phosphate + coenzyme A (EC 2.3.1.15; RXNQT-4384)
   enzyme: glycerol-3-phosphate O-palmitoleoyltransferase [Arabidopsis thaliana], encoded by GPAT1 (AT1G06520); located in mitochondrion, endoplasmic reticulum membrane; evidence: PMID 12897259, 15806101. Note: GPAT1 encodes a membrane-associated mitochondrial localized protein with glycerol-3-phosphate acyltransferase activity, based on genetic complementation of a yeast mutant. The transcript is expressed in flower buds, siliques, leaves, and roots based on Northern blots and it has been associated with several tissues via microarray expression analysis, as well. Homozygous mutant gpat1 plants are male sterile due to aberrant tapetal degradation and pollen development. These mutants also have abnormal glycerolipid levels. Substrate specificity assays in yeast extracts demonstrated that GPAT1 seems to be quite specific for sn-glycerol 3-phosphate (G-3-P) because the levels of G-3-P acylation do not show any reduction when dihydroxyacetone phosphate, lysophosphatidic acid, or sterols are added to the reaction mixture. In contrast the enzyme appears to accept several different saturated and unsaturated acyl:CoA donors. In the absence of 5 mM EDTA in the reaction mixture, the highest levels of sn-glycerol 3-phosphate acylation occured in the presence of C16:1-CoA and C18:1-CoA. However, in the presence of 5 mM EDTA, the acyl-donor preference shifted and C18:0-CoA was the best substrate.
- 4-coumaroylacetyl-CoA + (E)-4-coumaroyl-CoA + H2O => bisdemethoxycurcumin + coenzyme A + CO2 (EC 2.3.1.219; RXN-11223)
   enzyme: bisdemethoxycurcumin syntase [Curcuma longa], encoded by CURS3; evidence: PMID 19622354, 12636085. Note: The CURS3 curcumin synthase enzyme was identified while searching for type III polyketide synthases and its substrate specificity was determined through in vitro experiments. Unlike two related enzymes, CURS1 and CURS2, that show a preference for feruloyl-CoA as a starter substrate, CURS3 seems to act equally well with feruloyl-CoA and p-coumaroyl-CoA. The expected biological diketide substrates of CURS3 could not be readily used in an assay so its kinetic parameters were measured using the artificial substrate cinnamoyl-diketide-NAC. Using feruloyl-CoA, the kcat and Km values were 0.19 +/- 0.03 min^-1 and 2.2 +/- 1.1 μM. For p-coumaroyl-CoA with the same artificial substrate, the kcat and Km values were 0.36 +/- 0.03 min^-1 and 3.4 +/- 0.1 μM. This enzymatic profile matches that of CURS3 quite closely, but differs from CURS1 and CURS2 [PMID 19258320, 19622354]. The temperature optimum for this enzyme is ~45 degrees and its pH optimum is near 8. Additional experiments performed in vitro using both CURS3 and the upstream enzyme DCS together indicate that these enzymes most likely work together to make curcumin. Bisdemethoxycurcumin can also be detected in this experimental system. The CURS3 transcript is expressed both in the leaves and rhizomes of Curcuma longa. Although the levels of curcuminoids and CURS1 and CURS2 transcript are higher in the rhizome, the level of CURS3 transcript seems quite similar in the two organs. Type III polyketide synthases are generally homodimers of ketosynthase, but the dimerization of CURS3 has not been directly investigated to date. CURS3 has the canonical Cys-Asn-His catalytic triad found in other members of this enzyme family.
- palmitoyl-CoA + sn-glycerol 3-phosphate <=> 1-palmitoyl-sn-glycerol 3-phosphate + coenzyme A (EC 2.3.1.15; RXNQT-4382)
   enzyme: glycerol-3-phosphate O-palmitoyltransferase [Arabidopsis thaliana], encoded by GPAT1 (AT1G06520); located in mitochondrion, endoplasmic reticulum membrane; evidence: PMID 12897259, 15806101. Note: GPAT1 encodes a membrane-associated mitochondrial localized protein with glycerol-3-phosphate acyltransferase activity, based on genetic complementation of a yeast mutant. The transcript is expressed in flower buds, siliques, leaves, and roots based on Northern blots and it has been associated with several tissues via microarray expression analysis, as well. Homozygous mutant gpat1 plants are male sterile due to aberrant tapetal degradation and pollen development. These mutants also have abnormal glycerolipid levels. Substrate specificity assays in yeast extracts demonstrated that GPAT1 seems to be quite specific for sn-glycerol 3-phosphate (G-3-P) because the levels of G-3-P acylation do not show any reduction when dihydroxyacetone phosphate, lysophosphatidic acid, or sterols are added to the reaction mixture. In contrast the enzyme appears to accept several different saturated and unsaturated acyl:CoA donors. In the absence of 5 mM EDTA in the reaction mixture, the highest levels of sn-glycerol 3-phosphate acylation occured in the presence of C16:1-CoA and C18:1-CoA. However, in the presence of 5 mM EDTA, the acyl-donor preference shifted and C18:0-CoA was the best substrate.
- stearoyl-CoA + sn-glycerol 3-phosphate <=> 1-stearoyl-sn-glycerol 3-phosphate + coenzyme A (EC 2.3.1.15; RXNQT-4383)
   enzyme: glycerol-3-phosphate O-stearoyltransferase [Arabidopsis thaliana], encoded by GPAT1 (AT1G06520); located in mitochondrion, endoplasmic reticulum membrane; evidence: PMID 12897259, 15806101. Note: GPAT1 encodes a membrane-associated mitochondrial localized protein with glycerol-3-phosphate acyltransferase activity, based on genetic complementation of a yeast mutant. The transcript is expressed in flower buds, siliques, leaves, and roots based on Northern blots and it has been associated with several tissues via microarray expression analysis, as well. Homozygous mutant gpat1 plants are male sterile due to aberrant tapetal degradation and pollen development. These mutants also have abnormal glycerolipid levels. Substrate specificity assays in yeast extracts demonstrated that GPAT1 seems to be quite specific for sn-glycerol 3-phosphate (G-3-P) because the levels of G-3-P acylation do not show any reduction when dihydroxyacetone phosphate, lysophosphatidic acid, or sterols are added to the reaction mixture. In contrast the enzyme appears to accept several different saturated and unsaturated acyl:CoA donors. In the absence of 5 mM EDTA in the reaction mixture, the highest levels of sn-glycerol 3-phosphate acylation occured in the presence of C16:1-CoA and C18:1-CoA. However, in the presence of 5 mM EDTA, the acyl-donor preference shifted and C18:0-CoA was the best substrate.
- malonyl-CoA + H+ => 6-[2-(2,4-dihydroxy-6-methylphenyl)-2-oxoethyl]-4-hydroxypyran-2-one + coenzyme A + CO2 + H2O (EC 2.3.1; RXN-10733)
   enzyme: aloesone synthase [Aloe arborescens], encoded by PKS3; evidence: PMID 19348024. Note: A cDNA clone was isolated from Aloe plant by cDNA library screening. The cDNA was shown to encode a polyketide synthase named PKS3. It was recombinantly expressed in E.coli and the protein was functionally characterized. The enzyme is a multifunctional one that produces the heptaketide aloesone from seven molecules of malonyl-CoA, and two heptaketides.
- ethanol + acetyl-CoA => ethyl acetate + coenzyme A (EC 2.3.1.268; RXN-12363)
   enzyme: acetyl-CoA:alcohol O-acyltransferase [Actinidia deliciosa], encoded by AT1. Note: A cDNA clone was isolated from A. deliciosa tissue and recombinantly expressed in yeast. The encoded gene was named AT1. The recombinant protein which is BADH acyl transferase was characterized or substrate specificity. The transcript accumulation increased by several folds in ripe ethylene treated and untreated versus unripe fruit. The protein exhibited alcohol acyl transferase activity (AAT) with a broad range of alcohol and acyl-CoA substrates leading to the formation of volatile esters commonly found in kiwifruit [PMID 21450321].
- taxa-4(20),11-dien-5α-ol + acetyl-CoA => taxa-4(20),11-dien-5-α-yl acetate + coenzyme A (EC 2.3.1.162; 2.3.1.162-RXN)
   enzyme: taxa-4(20), 11(12)-dien-5α-ol-O-acetyl transferase [Taxus cuspidata], encoded by TAT; evidence: PMID 10666320. Note: A cDNA clone was isolated from yew cell cultures Taxus canadensis and Taxus cuspidata that were induced by jasmonate for taxol production. The cDNA was recombinantly expressed in E.coli, the molecular mass of the protein was determined at 50.0 kDa. The protein was shown to catalyze the conversion of taxadien-5α-acetate to further hydroxylated intermediates of the taxol pathway.
- 2,4-di(2-methyl)butanoyl-3-(6-methyl)heptanoyl-sucrose + isobutanoyl-CoA => 2,4-di(2-methyl)butanoyl-3-(6-methyl)heptanoyl-6-isobutanoyl-sucrose + coenzyme A (EC 2.3.1; RXN18C3-113)
   enzyme: sucrose-2-(2-methyl)butyryl-4-(2-methyl)butyryl-3-(6-methyl)heptanoyl-6-isobutyryltransferase [Petunia axillaris], encoded by ASAT4; evidence: PMID 28701351. Note: Using the four acylsugar acyltransferases (ASATs) characterized in Solanum lycopersicum as probe BLASTed against a de novo trichome enriched transcriptome assembly of Petunia axillaris, identified candidate genes for BAHD acyltransferases, which were highly expressed in Petunia trichomes. All four identified unigenes, i.e. Pax39119, Pax36474, Pax31629 and Pax21699 were separately silenced via virus-induced gene silencing (VIGS). The impact of the gene silencing on the quality and quantity of acylsucroses in Petunia axillaris was then determined through metabolic profiling. Silencing Pax21699 resulted in the reduction of acylsugar production of about 60%. In addition, the obtained acylsucrose metabolites of the mutants all lacked a single C5 acyl group indicating the involvement of the Pax21699 encoded protein in the attachment of the C5-acyl group to the pyranose ring of the sucrose backbone. The molecular function of Pax21699 was demonstrated in biochemical assays, in which the substrate specificity was determined. Only the Pax21699 encoded protein acylated triacylsucroses forming the respective tetraacylsucroses. This was demonstrated in biochemical assays containing triacylsucroses generated by the sequential action of ASAT1, ASAT2 and ASAT3. Pax21699, renamed accordingly to ASAT4, accepted two acyl-CoA donors, which were used to further decorate the three triacylsucrose intermediates formed in the sequential reactions of ASAT1-ASAT3. It was shown that the ASAT4 encoded protein acylated the 6-position of pyranose. ASAT4 of Petunia utilized both isobutanoyl-CoA and 2-methylbutanoyl-CoA, and formed either sucrose-2-(2-methyl)butyryl-4-(2-methyl)butyryl-3-(4-methyl)pentanoyl-6-isobutyrate, sucrose-2-(2-methyl)butyryl-4-(2-methyl)butyryl-3-(4-methyl)hexanoyl-6-isobutyrate and sucrose-2-(2-methyl)butyryl-4-(2-methyl)butyryl-3-(6-methyl)heptanoyl-6-isobutyrate when using the former or sucrose-2-(2-methyl)butyryl-4-(2-methyl)butyryl-3-(4-methyl)pentanoyl-6-(2-methyl)butyrate, sucrose-2-(2-methyl)butyryl-4-(2-methyl)butyryl-3-(5-methyl)hexanoyl-6-(2-methyl)butyrate and sucrose-2-(2-methyl)butyryl-4-(2-methyl)butyryl-3-(6-methyl)heptanoyl-6-(2-methyl)butyrate when fed with the latter. The in vitro generated tetraacylsucrose metabolites correspond with acylation patterns of major acylsugars isolated and characterized from various Petunia species.
   enzyme: sucrose-2-(2-methyl)butyryl-4-(2-methyl)butyryl-3-(6-methyl)heptanoyl-6-isobutyryltransferase, encoded by ASAT3-F; evidence: PMID 25862303. Note: A number of ASAT3-like genes have been identified in the genome of Solanum habrochaites in various accessions indicating that the encoded acyltransferases are responsible for the diversity of acylsucroses with a broad scope of acylation pattern in the furanose moiety of the sucrose backbone [PMID 23054567, 25862303]. The accession 1777 of Solanum habrochaites expressed two ASAT3 genes, one which fell in a gene cluster of a phylogenetic tree characterized by primarily pyranose (P) acylation, i.e. ASAT3-P and one (ASAT3-F) which was able to decorate the furanose (F) moiety in the diverse acylsucroses found in this species. The molecular function of the ASAT3-F gene encoding protein was investigated in in vitro assays with recombinant enzyme purified from the heterologous host E. coli. It could be shown that ASAT3-F was able to acylate the furanose 3'-position of sucrose-3-(2-methyl)butyryl-4-isovalerate using isovaleryl-CoA as acyl donor forming sucrose-3-(2-methyl)butyryl-4-isovaleroyl-3'-isovalerate in the process. Furthermore, the ASAT3-F encoded protein of the accession 1777 also utilized lauroyl-CoA as acyl donor and fenerated sucrose-3-(2-methyl)butyryl-4-isovaleroyl-3'-laurate from sucrose-3-(2-methyl)butyryl-4-isovalerate. The ASAT3-F encoded protein from Solanum habrochaites accession 1777 was substrate inhibited by lauroyl-CoA (Ki = 5.5 uM) whereas isovaleryl-CoA did not inhibit the respective acylation reaction.
